# YdcR regulon

Organism: Thauera sp. MZ1T
Source: RegPrecise 3
Regulator type: Transcription factor
Size: 3 genes in 2 operons
Method: comparative genomics reconstruction; positions are relative to the first gene's start codon

Regulated operons:
Operon COG1845-Tmz1t_2225
  Site: GTCTGTGCCGGACGA-(10)-GACTGTTCCTGTCCG at -90 (score 6.4)
  COG1845 (Tmz1t_2224): Cytochrome c oxidase polypeptide III (EC 1.9.3.1)
  Tmz1t_2225: hypothetical protein
Operon COG0348
  Site: ATCTGTACCTGTTCC-(10)-ATCTGCAACTGAAGC at -94 (score 8.7)
  COG0348 (Tmz1t_2223): Polyferredoxin

Regulator family: GntR/MocR
Regulator locus tag: Tmz1t_2226
Regulog: YdcR - Various betaproteobacteria
